inhibition of flavonoid synthesis pathway in honeysuckle by E
Reduction of flavonoid content in honeysuckle via Erysiphe lonicerae-mediated inhibition of three essential genes in flavonoid biosynthesis pathways. Mian Zhang, et al. Front Plant Sci. 2024;15(NA). PMC11059088, F7

inhibition of flavonoid synthesis pathway in honeysuckle by E. lonicerae. This figure illustrates the suppression of LjPAL1, LjFNHO1, and LjFNGT1 genes in the pathway by E. lonicerae infection, leading to a significant decrease in the corresponding flavonoids
